Glycerol degradation via glycerol kinase pathway in Rhodopseudomonas palustris (strain TIE-1)

Class: Polyol metabolism

Sub-pathway: sn-glycerol 3-phosphate from glycerol
Step 1 of 1: Glycerol kinase, gene glpK (Rpal_4226), UniProt B3QH88, EC 2.7.1.30
  glycerol + ATP = sn-glycerol 3-phosphate + ADP + H(+) [RHEA:21644]
  Regulation: Inhibited by fructose 1,6-bisphosphate (FBP).
  Evidence for the pathway: by sequence model
